7alpha,27-dihydroxycholesterol:NAD+ 3-oxidoreductase
KEGG reaction R08724

## Equation
7alpha,27-Dihydroxycholesterol + NAD+ <=> 7alpha,26-Dihydroxy-4-cholesten-3-one + NADH + H+

## Compounds
* NAD+ (C00003, C21H28N7O14P2)
* NADH (C00004, C21H29N7O14P2)
* H+ (C00080, H)
* 7alpha,27-Dihydroxycholesterol (C06341, C27H46O3)
* 7alpha,26-Dihydroxy-4-cholesten-3-one (C17336, C27H44O3)

## Substrate-product pairs
* NAD+ / NADH (RC00001)
* 7alpha,27-Dihydroxycholesterol / 7alpha,26-Dihydroxy-4-cholesten-3-one (RC01111)

## Pathways
* Primary bile acid biosynthesis (map00120)

## Enzymes
* cholest-5-ene-3beta,7alpha-diol 3beta-dehydrogenase (EC 1.1.1.181)

## Orthologs
* cholest-5-ene-3beta,7alpha-diol 3beta-dehydrogenase (HSD3B7, K12408): human HSD3B7
